benzoate biosynthesis I (CoA-dependent, β-oxidative)

9 reactions in ModelSEED biochemistry, ordered through shared intermediates.

1. L-phenylalanine ammonia-lyase (trans-cinnamate-forming) (rxn00495): L-Phenylalanine <=> NH3 + (E)-Cinnamate. EC 4.3.1.24, 4.3.1.25, 4.3.1.5; dG'0 -1.0 +/- 0.2 kcal/mol (openTECR)
2. trans-Cinnamate:CoA ligase (AMP-forming) (rxn01613): ATP + CoA + (E)-Cinnamate <=> PPi + AMP + Cinnamoyl-CoA. EC 6.2.1.-, 6.2.1.12
3. RXN-2002.c (rxn20691): H2O + Cinnamoyl-CoA <=> Hydroxycinnamoyl-CoA. dG'0 -0.6 +/- 0.4 kcal/mol (eQuilibrator)
4. RXN-2003.c (rxn23758): NADP + Hydroxycinnamoyl-CoA <=> NADPH + H+ + Benzoyl acetyl-CoA. dG'0 6.4 +/- 0.3 kcal/mol (eQuilibrator)
5. R05506 (rxn03796): CoA + Benzoyl acetyl-CoA <=> Acetyl-CoA + Benzoyl-CoA. EC 2.3.1.-, 2.3.1.16; dG'0 -7.4 +/- 0.4 kcal/mol (eQuilibrator)
6. benzoyl-CoA:benzyl alcohol O-benzoyltransferase (rxn16369): Benzoyl-CoA + Phenylcarbinol <=> CoA + Benzyl benzoate. EC 2.3.1.196; dG'0 -1.7 +/- 0.6 kcal/mol (eQuilibrator)
7. RXN-11272.c (rxn21595): H2O + Benzyl benzoate => H+ + Benzoate + Phenylcarbinol. dG'0 -5.3 +/- 0.6 kcal/mol (eQuilibrator)
8. benzoate:CoA ligase (AMP-forming) (rxn01035): ATP + CoA + Benzoate <=> PPi + AMP + Benzoyl-CoA. EC 6.2.1.25; dG'0 -2.8 +/- 0.4 kcal/mol (eQuilibrator)
9. RXN-2005.c (rxn23759): H2O + Benzoyl-CoA => CoA + H+ + Benzoate. dG'0 -7.0 +/- 0.4 kcal/mol (eQuilibrator)

Classes: Benzoate Biosynthesis; Aromatic Compound Biosynthesis

Contains: benzoate degradation II (aerobic and anaerobic); benzoyl-CoA biosynthesis; trans-cinnamoyl-CoA biosynthesis